# Non-canonical BRAHMA-associated SWI/SNF ATP-dependent chromatin remodeling complex
Organism: Drosophila melanogaster
Complex Portal accession: CPX-2346
Also called: Non-canonical BAF complex; Bicra SWI/SNF complex; ncBAF complex; ncBAP complex

An ATP-dependent chromatin remodeling complex which is recruited to tissue- and lineage-specific promoters and enhancers of target genes and then alters chromatin structure.

Gene Ontology: brahma complex (GO:0035060); DNA helicase activity (GO:0003678); ATP binding (GO:0005524); chromatin remodeling (GO:0006338)

Components:
Bicra (UniProt A0A0B4KI51)
Act5C (Actin-5C, UniProt P10987)
brm (Brahma chromatin-remodeling complex ATPase subunit, UniProt P25439)
Bap55 (UniProt Q7K012)
mor (UniProt Q9VF03)
Brd7-9 (UniProt Q9VLX2)
Bap60 (Brahma-associated protein of 60 kDa, UniProt Q9VYG2)

EC: 3.6.4.12
Rhea reactions: RHEA:13065
Evidence: biological system reconstruction evidence based on inference from background scientific knowledge used in manual assertion (ECO:0005547)
References: PMID 33232675